MONOMER-12960 (cpd27463) in ModelSEED biochemistry

Synonyms: an [Equine arteritis virus replicase polyprotein 1a]

MetaCyc MONOMER-12960

Consumed in:
- MONOMER-12960 <=> MONOMER-12965 + MONOMER-12966 + MONOMER-12967 + MONOMER-12968 (rxn25086, EC 3.4.21.114)
- H2O + MONOMER-12960 <=> MONOMER-12965 + MONOMER-12966 + MONOMER-12967 + MONOMER-12968 (rxn48278)